# Platelet Storage Pool Deficiency
Organism: Homo sapiens
Source: DisGeNet, disease

Members (3):
- FLI1, GFI1B, RUNX1